An enzyme

This enzyme is Transferred to 1.3.5.6.
EC 1.14.99.30
Class: Oxidoreductases > Acting on paired donors, with incorporation or reduction of molecular oxygen > Miscellaneous

[Comment]
Transferred entry: carotene 7,8-desaturase. Now EC 1.3.5.6, 9,9'-dicis-zeta-carotene desaturase.

[History]
EC 1.14.99.30 created 1999, deleted 2011
